Transcription factor: ZNF160 (zinc finger protein 160)
Species: Homo sapiens
Database: CollecTRI
Content: signed transcription factor to target gene interactions collected from curated and text-mined resources

Repressed targets (1):
- TLR4 (toll like receptor 4): TRRUST; PMID 19846881

Targets with no sign in the literature, counted as activated by default (6):
- PSMC2 (proteasome 26S subunit, ATPase 2): ExTRI; PMID 2999710
- CCR2 (C-C motif chemokine receptor 2): ExTRI; PMID 17949992
- WNK2 (WNK lysine deficient protein kinase 2): ExTRI; PMID 22011441
- LCT (lactase): ExTRI; PMID 12367739
- NFYA (nuclear transcription factor Y subunit alpha): ExTRI; PMID 9516473
- GPT (glutamic--pyruvic transaminase): ExTRI; PMID 12367739
